2-Chloro-N-isopropylacetanilide degradation pathway (EAWAG Biocatalysis/Biodegradation Database)

2-Chloro-N-isopropylacetanilide (Propachlor) is an acetamide herbicide widely used to protect corn, onion, cabbage, rose bushes, and ornamental plants. This chemical dissipates primarily by biodegradation in the soil, as suggested by Martin et al. (1999) or in water, as suggested by Steen and Colette (1989). Propachlor is listed on the Pesticides leachability chart as a low risk for leachability.
Two of the pathways share the same first step, as suggested by Martin et al. (1999), and are intiated by Pseudomonas sp. PEM1, Acinetobacter sp. BEM2, and Pseudomonas sp. GH1 (Martin et al., 2000). The other pathway, begun with Moraxella sp. DAK3 and continued with Xanthobacter sp. MAB2, ATCC 49876, was suggested by Villarreal et al. (1991).
Organisms known to start this pathway: Acinetobacter sp. BEM2; Moraxella sp. DAK3; Pseudomonas sp. GCH1; Pseudomonas sp. PEM1; Xanthobacter sp. MAB2.

Reactions in order from the starting compound:
1. 2-chloro-N-isopropylacetanilide reductive dehalogenase (EC 1.97.1.-): 2-Chloro-N-isopropylacetanilide (CC(C)N(C(=O)CCl)c1ccccc1) + H+ + 2e- => N-Isopropylacetanilide (CC(C)N(C(C)=O)c1ccccc1) + Cl-; rule bt0029: organoHalide to RH; reference: Martin M, Mengs G, Allende JL, Fernandez J, Alonso R, Ferrer E. Appl Environ Microbiol (1999) 65(2): 802-6.
2. 2-chloro-N-isopropylacetanilide 1,2-dioxygenase (EC 1.14.12.-): 2-Chloro-N-isopropylacetanilide (CC(C)N(C(=O)CCl)c1ccccc1) + O2 + H+ + NADH => 2-Chloro-N-isopropylacetamide (CC(C)NC(=O)CCl) + Catechol (Oc1ccccc1O) + NAD+; rule bt0065: 1-Amino-2-unsubstituted aromatic to vic-Dihydroxyaromatic + Amine; reference: Villarreal DT, Turco RF, Konopka A. Appl Environ Microbiol (1991) 57(8): 2135-40.
3. methylamine dehydrogenase (EC 1.4.9.1): Isopropylamine (CC(C)N) + H2O + amicyanin => Acetaldehyde + Methane (C) + NH3 + reduced amicyanin; reference: Cerniglia CE, Perry JJ. J Bacteriol (1975) 124(1): 285-9.
4. N-isopropylacetanilide amidohydrolase (EC 3.5.1.-): N-Isopropylacetanilide (CC(C)N(C(C)=O)c1ccccc1) + OH- => N-Isopropylaniline (CC(C)Nc1ccccc1) + Acetate (CC([O-])=O); rule bt0430: tertiary Amide to Carboxylate + secondary Amine; reference: Martin M, Mengs G, Allende JL, Fernandez J, Alonso R, Ferrer E. Appl Environ Microbiol (1999) 65(2): 802-6.
5. N-isopropylacetaniline monooxygenase (EC 1.14.-.-): N-Isopropylacetanilide (CC(C)N(C(C)=O)c1ccccc1) + O2 + 2H+ + 2e- => Acetanilide (CC(=O)Nc1ccccc1) + Acetone (CC(C)=O) + H2O; rule bt0243: N, N-disubstituted Amide to N-substituted Amide + Aldehyde or Ketone; reference: Martin M, Mengs G, Allende JL, Fernandez J, Alonso R, Ferrer E. Appl Environ Microbiol (1999) 65(2): 802-6.
6. no enzyme named: 2-Chloro-N-isopropylacetamide (CC(C)NC(=O)CCl) => Carbon Dioxide (O=C=O); reference: Villarreal DT, Turco RF, Konopka A. Appl Environ Microbiol (1991) 57(8): 2135-40.
7. N-isopropylaniline 1,2-dixoxygenase (EC 1.14.12.-): N-Isopropylaniline (CC(C)Nc1ccccc1) + O2 + H+ + NADH => Catechol (Oc1ccccc1O) + NAD+ + Isopropylamine; rule bt0065: 1-Amino-2-unsubstituted aromatic to vic-Dihydroxyaromatic + Amine; reference: Martin M, Mengs G, Allende JL, Fernandez J, Alonso R, Ferrer E. Appl Environ Microbiol (1999) 65(2): 802-6.
8. acetanilide 1,2-dioxygenase (EC 1.14.12.-): Acetanilide (CC(=O)Nc1ccccc1) + O2 + H+ + NADH => Catechol (Oc1ccccc1O) + NAD+ + Acetamide; rule bt0065: 1-Amino-2-unsubstituted aromatic to vic-Dihydroxyaromatic + Amine; reference: Martin M, Mengs G, Allende JL, Fernandez J, Alonso R, Ferrer E. Appl Environ Microbiol (1999) 65(2): 802-6.

Text map:
      2-Chloro-N-isopropylacetanilide                                    2-Chloro-N-isopropylacetanilide
           Pseudomonas sp. GCH1                                                 Moraxella sp. DAK3
           Pseudomonas sp. PEM1                                                         |
          Acinetobacter sp. BEM2                                                        | 2-chloro-N-isopropyl-
                     |                                                                  | acetanilide
                     |                                                                  | 1,2-dioxygenase
                     | 2-chloro-N-isopropylacetanilide                                  |
                     | reductive dehalogenase                                           v
                     |                                              2-Chloro-N-isopropylacetamide + Catechol
                     v                                                  Xanthobacter sp. MAB2          |
          N-Isopropylacetanilide --------------------------+                      |                    |
                     |                                     |                      |                    |
                     | N-isopropyl-                        | N-isopropyl-         v C                  |
                     | acetanilide                         | acetaniline          |                    |
                     | amidohydrolase                      | monooxygenase        v                    |
                     |                                     |                Carbon dioxide             v
                     v                                     v                                         to the
            N-Isopropylaniline    +   Acetate         Acetanilide                                 Nitrobenzene
                     |                   |                 |                                        Pathway
                     | N-isopropyl-      |                 |
                     | aniline           |                 | acetanilide
                     | 1,2-dioxygenase   |                 | 1,2-dioxygenase
                     |                   |                 |
                     v                   |                 v
        Isopropylamine + Catechol        v       Acetamide + Catechol
              |             |            to         |           |
              |             |       Intermediary    |           |
        amine |             |        Metabolism     |           |
dehydrogenase |             |          (KEGG)       |           |
              v             v                       |           v
         Acetaldehyde     to the                    |         to the
              |        Nitrobenzene                 |      Nitrobenzene
              |          Pathway                    v        Pathway
              |                                   to the
              v                               Thioacetamide
              to                                 Pathway
         Intermediary
          Metabolism
            (KEGG)